LPS lipid A biosynthesis in Clostridium tetani (strain Massachusetts / E88)

Class: Bacterial outer membrane biogenesis

Member: Bifunctional protein GlmU, gene glmU (CTC_00187), UniProt Q899I9, EC 2.7.7.23, 2.3.1.157
  alpha-D-glucosamine 1-phosphate + acetyl-CoA = N-acetyl-alpha-D-glucosamine 1-phosphate + CoA + H(+) [RHEA:13725]
  N-acetyl-alpha-D-glucosamine 1-phosphate + UTP + H(+) = UDP-N-acetyl-alpha-D-glucosamine + diphosphate [RHEA:13509]
  Cofactors: Mg(2+)
  Location: Cytoplasm
  Function: Catalyzes the last two sequential reactions in the de novo biosynthetic pathway for UDP-N-acetylglucosamine (UDP-GlcNAc). The C-terminal domain catalyzes the transfer of acetyl group from acetyl coenzyme A to glucosamine-1-phosphate (GlcN-1-P) to produce N-acetylglucosamine-1-phosphate (GlcNAc-1-P), which is converted into UDP-GlcNAc by the transfer of uridine 5-monophosphate (from uridine 5-triphosphate), a reaction catalyzed by the N-terminal domain.
  Evidence for the pathway: by sequence model
